Pathway figure: Characterization of single disseminated prostate cancer cells reveals tumor cell heterogeneity and identifies dormancy associated pathways
Paper: Characterization of single disseminated prostate cancer cells reveals tumor cell heterogeneity and identifies dormancy associated pathways. Lisly Chéry, et al. Oncotarget. 2014 Oct;5(20):9939-9951. PMC4259449, Figure 5
Automatic matches of the figure's words to Homo sapiens gene names (unchecked): NUAK1, COX7B2, CELF1, VAMP2, TP73, TFRC, WAS, NIPAL3, SETMAR, MLKL, CDK7, LRP1

Caption: Ingenuity Pathway Analysis identified the p38 stress response pathway as the top biological pathway altered in NED prostate cancer DTC vs. a subset of the advanced prostate cancer DTC [ADV_1]. Red indicates an increase in gene expression, green a decrease. Genes in uncolored nodes were not identified as differentially expressed in our microarray analyzes but were relevant to and therefore incorporated into individual networks based on the IPA database.
